Pathway figure: Holistic Approach to Immune Checkpoint Inhibitor-Related Adverse Events
Paper: Holistic Approach to Immune Checkpoint Inhibitor-Related Adverse Events. Remo Poto, et al. Front Immunol. 2022;13:804597. PMC9005797, F1
Possible Homo sapiens genes, matched automatically to the figure's text: APC, CD80, CD86, CD28

Caption: Schematic representation of immune mechanisms of immune checkpoints and immune checkpoint inhibitors (ICIs). (A) T cells, particularly CD4+ T cells in the lymph node, recognize tumor antigens in the context of MHC molecules or antigen-presenting cell (APC) and T cell receptor (TCR) on T cells. The interaction between CD80 (also known as B7-1) or CD86 (also known as B7-2) on APC and CD28 mediates T cell co-stimulation in conjunction with TCR signals. CTLA-4 on activated T cell interacts with both ligands (i.e., CD80 or CD86) with higher affinity and avidity than CD28 and, unlike CD28, sends an inhibitory signal to T cell. Monoclonal antibodies anti-CTLA-4 (i.e., ipilimumab) block this inhibitory pathway restoring T cell activity. (B) T cells, particularly cytotoxic CD8+ T cells, which recognize tumor antigens in the context of MHC class, result in the adaptive expression of PD-L1 on the surface of tumor cells. The interaction between PD-1 and PD-L1 negatively regulates the anti-tumor T cell response. This interaction is useful in preventing autoimmunity in physiological conditions, whereas cancer cells exploit this mechanism to escape from immune system upregulating PD-L1 expression. Anti-PD-1 (i.e., pembrolizumab, nivolumab and cemiplimab) and anti-PD-L1 mAbs (i.e., atezolizumab, avelumab and durvalumab) block this inhibitory pathway restoring T cell activity.
